gamma-guanidinobutyric acid
Homo sapiens, Comparative Toxicogenomics Database, MeSH C001317

Effects on cell and tissue processes:
- [Cantharidin affects regulation of cellular metabolic process] which results in decreased abundance of gamma-guanidinobutyric acid, in Hepatocytes, Cell Line (PMID 32726682)
